Caption: (A) Mechanical cues activate integrins, leading to the recruitment of Talin, focal adhesion kinase (FAK), and Src and promoting actin assembly under myosin-generated tension. Specific integrins such as αvβ6 and αvβ1 drive profibrotic signaling and ECM stiffening. Adapted from (66, 143). (B) Cell membrane in low (gray) and high (red) tension states, with red arrows indicating tension direction. Adapted from (69). (C) Nanoscale membrane curvature, induced by mechanical forces, promotes the opening of Piezo1 ion channels. (D) Hippo signaling phosphorylates Yes-associated protein (YAP)/transcriptional coactivator with PDZ-binding motif (TAZ), retaining them in the cytoplasm, while integrin-mediated signals favor nuclear localization and gene activation. Adapted from (75). (E) Receptor tyrosine kinase (RTK) activation triggers the mitogen-activated protein kinase (MAPK) pathway [Grb2–SOS–RAS–RAF–MAPK kinase (MEK)–ERK], leading to ERK1/2 nuclear entry and gene expression. In metastatic melanoma, MAPK deregulation is often deregulated by mutant BRAF. Adapted from (83, 199). Bottom: Examples of extracellular mechanical cues include influencing cell behavior: increased ECM stiffness, as seen in lung fibrosis; stress relaxation, a feature of viscoelastic ECMs, elevated in liver cancer [hepatocellular carcinoma (HCC)]; matrix curvature (concave/convex topographies) affecting tissue mechanics in ductal and colorectal carcinoma; spatial confinement during single or collective cell migration in early metastasis; and shear stress and hydrostatic pressure, often disrupted in arterial narrowing during atherosclerosis. Adapted from (19, 53, 144, 151, 160)
Paper: Unlocking the therapeutic potential of cellular mechanobiology. Yohalie Kalukula, et al. Sci Adv. 2025 Oct 31;11(44). PMC12577691, F2
Pathway figure: Key mechanosensing mechanisms in health and disease
